Organism: Pseudomonas aeruginosa PAO1
Location: Cytoplasmic
General function: regulation of transcription, DNA-templated
Specific function: sequence-specific DNA binding transcription factor activity

Protein: probable transcriptional regulator (PA0815)